Effect of TNFR2-targeting agents on the activity of Tregs
Modulation of Regulatory T Cell Activity by TNF Receptor Type II-Targeting Pharmacological Agents. Huimin Zou, et al. Front Immunol. 2018;9:594. PMC5879105, F1

Effect of TNFR2-targeting agents on the activity of Tregs. (A) (i) Transmembrane TNF, TNFR2 agonistic Ab, and TNF mutant preferentially bind to and stimulate TNFR2. (ii) Blockade of TNFR1 with antagonistic Ab diverts the stimulatory effect of TNF to TNFR2. All these agents have potential to activate Tregs, and promote the proliferative expansion, phenotypic stability, survival, and TNFR2 expression on Tregs. (B) (i) TNFR2 antagonistic Ab blocks TNF–TNFR2 interaction. (ii) Small molecule compounds with the capacity to inhibit TNFR2 signaling pathway, or downregulate TNFR2 surface expression, or suppress TNF biosynthesis. These agents may inhibit the activation and proliferation of Tregs, and reduce the phenotypic stability, survival, and surface TNFR2 expression on Tregs.

Text mining of the figure suggests these Homo sapiens genes: TNFRSF1A, TNFRSF1B, FOXP3, APP, SUCLA2, TNF
